iHN637: Extracellular exchange
Organism: Clostridium ljungdahlii DSM 13528
95 reactions.

Boundary reactions, extracellular space, leaves the system: Hydrogen; L-Histidine; L-Isoleucine; D-Lactate; Two linked disacharide tetrapeptide and tripeptide murein units (uncrosslinked, middle of chain); Two linked disacharide tetrapeptide murein units (uncrosslinked, middle of chain); Two disacharide linked murein units, tetrapeptide corsslinked tetrapeptide (A2pm->D-ala) (middle of chain); Three disacharide linked murein units (tetrapeptide crosslinked tetrapeptide (A2pm->D-ala) & tetrapeptide corsslinked tetrapeptide (A2pm->D-ala)) (middle of chain); D-Alanyl-D-alanine; Two linked disacharide pentapeptide and tripeptide murein units (uncrosslinked, middle of chain); Two linked disacharide pentapeptide and tetrapeptide murein units (uncrosslinked, middle of chain); Two linked disacharide pentapeptide murein units (uncrosslinked, middle of chain); Three linked disacharide pentapeptide murein units (uncrosslinked, middle of chain); L-Lactate; L-Leucine; L-Lysine; Allantoin; Maltose; Two disacharide linked murein units, pentapeptide corsslinked tripeptide (A2pm->A2pm) (middle of chain); Two disacharide linked murein units, pentapeptide crosslinked tetrapeptide (A2pm->D-ala) (middle of chain); Maltohexaose; Three disacharide linked murein units (pentapeptide crosslinked tetrapeptide (A2pm->D-ala) tetrapeptide corsslinked tetrapeptide (A2pm->D-ala)) (middle of chain); L-Arabinose; Maltotriose; D-Mannose; Alpha-L-Arabinan (3 subunits); L-Methionine; Nitrite; Nitrate; L-Proline; Xanthine; D-Xylose; Putrescine; L-Arginine; Pyridoxine; Pyruvate; D-Ribose; Acetate; D-Alanine; L-Asparagine; L-Aspartate; L-Rhamnose; D-Serine; R R 2 3 Butanediol; L-Serine; Butanol; Spermidine; Taurine; Butyrate (n-C4:0); L-Tryptophan; Undecaprenyl-diphospho-N-acetylmuramoyl-(N-acetylglucosamine)-L-ala-D-glu-meso-2,6-diaminopimeloyl-D-ala-D-ala; Undecaprenyl diphosphate; Undecaprenyl phosphate; Uracil; L-Valine; L-Citrulline; Carbon monoxide; CO2; Cytosine; L-Cysteine; Ethanol; Formate; D-Galactose; D-Galactonate; D-Galacturonate; D-Glucose; D-Gluconate; D-Glucuronate; L-Glutamine; L-Glutamate; Glycine; Glycine betaine; Glycerol.

Boundary reactions, extracellular space, both ways: H2O; Potassium; Magnesium; Manganese; Sodium; Ammonium; Nickel; Phosphate; Molybdate; Zinc; Riboflavin; Biotin; Sulfate; Thiamin; Calcium; Chloride; Co2+; Copper; Fe2+; Folate; D-Fructose; H+.